Pathway: L-threonine biosynthesis
Organism: Azotobacter vinelandii

Class: Amino-acid biosynthesis

Sub-pathway: L-threonine from L-aspartate
Step 2 of 5: Aspartate-semialdehyde dehydrogenase, gene asd, UniProt P96198, EC 1.2.1.11
  L-aspartate 4-semialdehyde + phosphate + NADP(+) = 4-phospho-L-aspartate + NADPH + H(+) [RHEA:24284]
  Function: Catalyzes the NADPH-dependent formation of L-aspartate-semialdehyde (L-ASA) by the reductive dephosphorylation of L-aspartyl-4-phosphate.
  Evidence for the pathway: by sequence model
